Mechanism by which ZIKV regulates CCN1 expression in astrocytes
Zika virus promotes CCN1 expression via the CaMKIIα-CREB pathway in astrocytes. Jianhong Sun, et al. Virulence. 2020;11(1):113-131. PMC6984649, F9

Schematic diagram of the mechanism by which ZIKV regulates CCN1 expression in astrocytes. We found that NS3 specifically interacted with the regulatory domain of CaMKIIα and enhanced CaMKIIα phosphorylation at the Thr286 site. Activated CaMKIIα enhanced CREB Ser133 phosphorylation activity in the cell nucleus, which increased its association with CBP or other transcription coactivators, thereby promoting the expression of CCN1 genes containing CRE. However, it is unclear whether CaMKIIα directly or indirectly regulates CREB phosphorylation.

Text mining of the figure suggests these Homo sapiens genes: CCN1, CCNA2, PPP3CA, KRAS, CAMK2A, CCNI, CREB1, CREB3, CREB5, CREB3L1, CREB3L2, CREB3L3, CREB3L4, CREM, ATF1, ATF2, CREBBP, EIF4E, OPN1LW, PAG1, PCBP4, PLXNA2
